Pathway figure: Myostatin/Activin Receptor Ligands in Muscle and the Development Status of Attenuating Drugs
Paper: Myostatin/Activin Receptor Ligands in Muscle and the Development Status of Attenuating Drugs. Buel D Rodgers, et al. Endocr Rev. 2022 Apr;43(2):329-365. PMC8905337, F1
Text mining of the figure suggests these Homo sapiens genes: LAP, TF, GDF11, GDF10, GDF3, GDF1, MSTN, BMP2, GDF7, GDF5, GDF6, SMAD5, SMAD1, CRIPTO, SMAD2, SMAD3
Text mining of the figure suggests these Mus musculus genes: ac, Gdf11, Gdf10, Gdf3, Gdf1, Mstn, Bmp2, Gdf7, Gdf5, Gdf6, Smad5, Smad1, Actr2, Cripto, Smad2, Smad3

Caption: Complexity of the TGF-β superfamily network. (A) General overview of the ligand-mediated signaling pathway starting with (1) secretion of the ligand:latency associated protein (LAP [prodomain]) complex and its association with binding proteins in the extracellular matrix. (2) Cytoskeletal forces and/or proteolysis release the ligand:LAP complex, often dissociating each. (3) Mature ligands are then free to associate with protein antagonists in the extracellular space or in circulation. (4) LAPs are also released with ligand binding to type II receptors followed by recruitment of type I receptors and their transphosphorylation by type II. (5) The serine kinase domain of type 1 receptors then phosphorylates receptor (R)-Smads that then bind Co-Smads allowing for (6) nuclear translocation, binding of transcription factors (TF) and coregulators and ultimately, (7) gene transactivation. (8) Inhibitory (I)-Smads are among the target genes and attenuate both receptor activation and Co-Smad complex formation. (B) Color-coding indicates the different ligands (purple and blue) that bind ActRII/IIb type II receptors (orange) that associate with different type I receptors (yellow and red) to separately activate distinct Smad signaling pathways.
